Organism: Homo sapiens
Source: CollecTRI2
Regulator class: other regulator or complex
Content: signed links from curated resources and from text mining of abstracts (ExTRI2); counts in brackets are statements of an increase or a decrease

Activated targets (1):
- PKD1 (polycystin 1, transient receptor potential channel interacting): GOA; PMID 9192675

Regulator: PKD2 (polycystin 2, transient receptor potential cation channel)
